# Phosphonoacetaldehyde
KEGG compound C03167
Also called: 2-Phosphonoacetaldehyde; 2-Oxoethylphosphonate

[Properties]
* Formula: C2H5O4P
* Exact mass: 123.9925
* Mol weight: 124.03

[Reactions]
* Phosphonoacetaldehyde + H2O <=> Acetaldehyde + Orthophosphate (R00747, EC 3.11.1.1)
* 3-Phosphonopyruvate <=> Phosphonoacetaldehyde + CO2 (R04053, EC 4.1.1.82)
* 2-Aminoethylphosphonate + Pyruvate <=> Phosphonoacetaldehyde + L-Alanine (R04152, EC 2.6.1.37)
* Phosphonoacetaldehyde + NAD+ + H2O <=> Phosphonoacetate + NADH + H+ (R04251, EC 1.2.1.-)
* Phosphonoacetaldehyde + NADPH + H+ <=> 2-Hydroxyethylphosphonate + NADP+ (R08861)
* Phosphonoacetaldehyde <=> Rhizocticin B (R08883)
* Phosphonoacetaldehyde <=> Rhizocticin A (R08884)
* Phosphonoacetaldehyde <=> Rhizocticin C (R08885)
* Phosphonoacetaldehyde <=> Rhizocticin D (R08886)
* 2-Hydroxyethylphosphonate + NAD+ <=> Phosphonoacetaldehyde + NADH + H+ (R09478, EC 1.1.1.309)
* (E)-2-Aminoethenylphosphonate + H2O <=> Phosphonoacetaldehyde + Ammonia (R13194, EC 4.3.1.33)
* (1R)-(2-Amino-1-hydroxyethyl)phosphonate <=> Phosphonoacetaldehyde + Ammonia (R13195, EC 4.3.1.33)
* N-Monomethyl-2-aminoethylphosphonate + Oxygen + H2O <=> Phosphonoacetaldehyde + Methylamine + Hydrogen peroxide (R13384, EC 1.5.3.27)
* 2-Aminoethylphosphonate + Oxygen + H2O <=> Phosphonoacetaldehyde + Ammonia + Hydrogen peroxide (R13389, EC 1.5.3.27)
* N-Monomethyl-2-aminoethylphosphonate + Acceptor + H2O <=> Phosphonoacetaldehyde + Methylamine + Reduced acceptor (R13438, EC 1.5.99.16)

[Pathways]
* Phosphonate and phosphinate metabolism (map00440)
* Biosynthesis of various antibiotics (map00998)
* Metabolic pathways (map01100)
* Biosynthesis of secondary metabolites (map01110)
* Microbial metabolism in diverse environments (map01120)

[Modules]
* Fosfomycin biosynthesis, phosphoenolpyruvate => fosfomycin (M00903)

[Cross-references]
* CAS: 16051-76-6
* PubChem: 6050
* ChEBI: 18124
* KNApSAcK: C00000799
* PDB-CCD: POA[PDBj]
* J-GLOBAL: J431.380A
